Organism: Escherichia coli O7:K1 (strain IAI39 / ExPEC)

Sub-pathway: L-glutamate 5-semialdehyde from L-glutamate
Step 1 of 2: Glutamate 5-kinase, gene proB (ECIAI39_0409), UniProt B7NK83, EC 2.7.2.11
  L-glutamate + ATP = L-glutamyl 5-phosphate + ADP [RHEA:14877]
  Location: Cytoplasm
  Function: Catalyzes the transfer of a phosphate group to glutamate to form L-glutamate 5-phosphate.
  Evidence for the pathway: by sequence model
Step 2 of 2: Gamma-glutamyl phosphate reductase, gene proA (ECIAI39_0408), UniProt B7NK82, EC 1.2.1.41
  L-glutamate 5-semialdehyde + phosphate + NADP(+) = L-glutamyl 5-phosphate + NADPH + H(+) [RHEA:19541]
  Location: Cytoplasm
  Function: Catalyzes the NADPH-dependent reduction of L-glutamate 5-phosphate into L-glutamate 5-semialdehyde and phosphate. The product spontaneously undergoes cyclization to form 1-pyrroline-5-carboxylate.
  Evidence for the pathway: by sequence model

Pathway: L-proline biosynthesis (amino-acid biosynthesis) in Escherichia coli O7:K1 (strain IAI39 / ExPEC).
